SCO-2138 biosynthetic gene cluster from Streptomyces coelicolor A3(2) (MIBiG BGC0000595)

Organism: Streptomyces coelicolor A3(2) (NCBI taxon 100226)
Biosynthetic class: ribosomal, unmodified
Locus: NC_003888.3, positions 2616326-2638096
Annotation: completeness complete, quality questionable.

Compounds
SCO-2138

Genes, in cluster order
SCO2438 (NP_626681.1; 468 aa, + strand): hypothetical protein. predicted role: biosynthetic, additional
SCO2439 (NP_626682.1; 286 aa, - strand): calcium-binding protein
SCO2440 (NP_626683.1; 257 aa, - strand): transcriptional regulator. predicted role: regulatory
SCO2441 (NP_626684.1; 200 aa, + strand): hypothetical protein
SCO2442 (NP_626685.1; 235 aa, - strand): GntR family transcriptional regulator. predicted role: regulatory
SCO2443 (NP_626686.1; 465 aa, + strand): hypothetical protein
SCO2444 (NP_626687.1; 485 aa, + strand): acyl-CoA synthetase. predicted role: biosynthetic, additional; domain order AMP-binding; EC 2.3.1.86
SCO2445 (NP_626688.1; 458 aa, + strand): acetyl CoA carboxylase subunits alpha/beta. predicted role: biosynthetic, additional
SCO2446 (NP_626689.1; 1220 aa, - strand): peptidase. predicted role: biosynthetic, additional; domains Peptidase_S8
SCO2447 (NP_626690.1; 153 aa, + strand): hypothetical protein
SCO2448 (NP_626691.1; 554 aa, + strand): hypothetical protein
SCO2449 (NP_626692.1; 340 aa, + strand): hypothetical protein
SCO2450 (NP_626693.1; 1349 aa, + strand): Ser/Thr protein kinase (regulator). predicted role: regulatory
SCO2451 (NP_626694.1; 360 aa, + strand): rod shape-determining protein MreB

References: PMID 21983601